Organism: Thermus thermophilus (strain ATCC BAA-163 / DSM 7039 / HB27)

Sub-pathway: (S)-lactate from pyruvate
Step 1 of 1: L-lactate dehydrogenase, gene ldh (TT_C0748), UniProt P62055, EC 1.1.1.27
  (S)-lactate + NAD(+) = pyruvate + NADH + H(+) [RHEA:23444]
  Regulation: Allosterically activated by fructose 1,6-bisphosphate (FBP).
  Location: Cytoplasm
  Evidence for the pathway: by sequence model

Pathway: pyruvate fermentation to lactate (fermentation) in Thermus thermophilus (strain ATCC BAA-163 / DSM 7039 / HB27).
